BLVRA: innate immunity interactions
Curated in InnateDB. Organism: Homo sapiens.

- BLVRA interacts with LNX1 (physical association). two hybrid, PMID 25416956
- Phosphorylation (phosphorylation reaction). protein kinase assay, PMID 17639074; anti bait coimmunoprecipitation, embryonic kidney cell line, PMID 17639074
- Phosphorylation of BLVRA by PRKCZ (phosphorylation reaction; PRKCZ as enzyme, BLVRA as enzyme target). protein kinase assay, PMID 17639074; anti bait coimmunoprecipitation, embryonic kidney cell line, PMID 17639074